MNXR193546: reaction in the MetaNetX namespace

Reaction: GDP (MNXM1103285) + alpha-D-Man-(1->2)-beta-D-Man-(1->3)-alpha-D-GalNAc-PP-Und (MNXM1132616) + H(+) (MNXM1) = GDP-alpha-D-mannose (MNXM1104188) + beta-D-Man-(1->3)-alpha-D-GalNAc-diphospho-ditrans,octacis-undecaprenol (MNXM1132615)
Mass and charge balanced.
Compounds:
- GDP (MNXM1103285; chebi:58189), C10H12N5O11P2, charge -3, SMILES NC1=NC2=C(N=CN2[C@@H]2O[C@H](COP(=O)([O-])OP(=O)([O-])[O-])[C@@H](O)[C@H]2O)C(=O)N1
- alpha-D-Man-(1->2)-beta-D-Man-(1->3)-alpha-D-GalNAc-PP-Und (MNXM1132616; metacycM:CPD-23887), C75H123NO22P2, charge -2, SMILES CC(=O)N[C@H]1[C@@H](OP(=O)([O-])OP(=O)([O-])OC/C=C(/C)CC/C=C(/C)CC/C=C(/C)CC/C=C(/C)CC/C=C(/C)CC/C=C(/C)CC/C=C(/C)CC/C=C(/C)CC/C=C(\C)CC/C=C(\C)CCC=C(C)C)O[C@H](CO)[C@H](O)[C@@H]1O[C@@H]1O[C@H](CO)[C@@H](O)[C@H](O)[C@@H]1O[C@H]1O[C@H](CO)[C@@H](O)[C@H](O)[C@@H]1O
- H(+) (MNXM1; mnx:PROTON), H, charge 1, SMILES [H+]
- GDP-alpha-D-mannose (MNXM1104188; chebi:57527), C16H23N5O16P2, charge -2, SMILES NC1=NC2=C(N=CN2[C@@H]2O[C@H](COP(=O)([O-])OP(=O)([O-])O[C@H]3O[C@H](CO)[C@@H](O)[C@H](O)[C@@H]3O)[C@@H](O)[C@H]2O)C(=O)N1
- beta-D-Man-(1->3)-alpha-D-GalNAc-diphospho-ditrans,octacis-undecaprenol (MNXM1132615; metacycM:CPD-23886), C69H113NO17P2, charge -2, SMILES CC(=O)N[C@H]1[C@@H](OP(=O)([O-])OP(=O)([O-])OC/C=C(/C)CC/C=C(/C)CC/C=C(/C)CC/C=C(/C)CC/C=C(/C)CC/C=C(/C)CC/C=C(/C)CC/C=C(/C)CC/C=C(\C)CC/C=C(\C)CCC=C(C)C)O[C@H](CO)[C@H](O)[C@@H]1O[C@@H]1O[C@H](CO)[C@@H](O)[C@H](O)[C@@H]1O
EC numbers: 2.4.1

The same reaction in each source database:
- MetaCyc RXN-21937: GDP-alpha-D-mannose + beta-D-Man-(1->3)-alpha-D-GalNAc-diphospho-ditrans,octacis-undecaprenol => GDP + alpha-D-Man-(1->2)-beta-D-Man-(1->3)-alpha-D-GalNAc-PP-Und + H+
